EC 3.13.1.1: UDP-sulfoquinovose synthase (BRENDA)
Reaction: UDP-alpha-D-sulfoquinovopyranose + H2O = UDP-alpha-D-glucose + sulfite
Class: Hydrolases > Acting on carbon-sulfur bonds > Acting on carbon-sulfur bonds (only sub-subclass identified to date)
Synonyms: Agl3, Desulfinase, DszB, Saci_0423, SoSQD1, SQD1, SqdB, sulfite:UDP-glucose sulfotransferase, synthase, uridine diphosphosulfoquinovose, UDP-sulfoquinovose synthase, UDPsulfoquinovose synthase, uridine 5'-diphosphate-sulfoquinovose synthase
MetaCyc pathways: dibenzothiophene desulfurization; sulfoquinovosyl diacylglycerol biosynthesis
BRENDA pathways: sulfolipid biosynthesis
KEGG pathways: Amino sugar and nucleotide sugar metabolism; Glycerolipid metabolism

Sanda, S.; Leustek, T.; Theisen, M.J.; Garavito, R.M.; Benning, C. Recombinant Arabidopsis SQD1 converts UDP-glucose and sulfite to the sulfolipid head group precursor UDP-sulfoquinovose in vitro (2001), J. Biol. Chem., 276, 3941-3946.
Organisms: Arabidopsis sp., Arabidopsis thaliana
Natural substrates and products: UDP-glucose + sulfite -> UDP-sulfoquinovose + H2O (sulfolipid biosynthesis) [Arabidopsis thaliana]
Substrates and products: UDP-glucose + sulfite -> UDP-sulfoquinovose + H2O [Arabidopsis thaliana]; UDP-glucose + sulfite -> UDP-6-sulfoquinovose + H2O [Arabidopsis sp.]
Cofactors: NAD+ [Arabidopsis thaliana]
Activators (+): sulfate, APS, PAPS, sulfite, thiosulfate, sufide or sulfoglutathione are tested to determine whether they could stimulate the formation of UDP-sulfoquinovose [Arabidopsis thaliana]
Inhibitors (-): sulfite (increasing concentrations beyond 0.1 mM) [Arabidopsis thaliana]
KM: 0.01 mM for sulfite [Arabidopsis thaliana, Arabidopsis sp.]; 0.15 mM for UDP-glucose [Arabidopsis thaliana, Arabidopsis sp.]
kcat: 0.00167 s-1 for UDP-glucose [Arabidopsis thaliana]; 0.1 s-1 for UDP-glucose [Arabidopsis sp.]
Specific activity: 0.0026 µmol/min/mg [Arabidopsis thaliana]
Localisation: chloroplast (thylakoid) [Arabidopsis thaliana]; membrane (photosynthetic) [Arabidopsis thaliana]; thylakoid [Arabidopsis thaliana]
Variants: T145A (greatly reduced activity, site-directed mutagenesis, plays critical role for catalytic activity) [Arabidopsis thaliana]; T145A (mutant shows greatly reduced activity) [Arabidopsis sp.]
Subunits: dimer [Arabidopsis thaliana]
Molecular weight: 45500 Da (recombinant protein, lacking the transit peptide) [Arabidopsis thaliana]
pH optimum: 7.5-9.5 [Arabidopsis thaliana]; 9 [Arabidopsis sp.]
pH range: 7-10 (pH 7.0: about 50% of maximal activity, pH 10.0: about 35% of maximal activity) [Arabidopsis sp.]
Temperature optimum: 37 °C (assay at) [Arabidopsis thaliana]
Storage: -20°C, 25 mM NaH2PO4, pH 7.5, 300 mM NaCl, 20% glycerol [Arabidopsis thaliana]
Cloning: expressed in Escherichia coli [Arabidopsis thaliana]
Purification: Ni2+-nitrilotriacetic acid column [Arabidopsis thaliana]
Application: medicine (sulfolipids, in which synthesis the enzyme is involved, promise anti-tumor and anti-HIV therapeutics based on their inhibition of DNA polymerase and reverse transcriptase) [Arabidopsis thaliana]
Names used: SQD1 [Arabidopsis sp.]

Mulichak, A.M.; Theisen, M.J.; Essigmann, B.; Benning, C.; Garavito, R.M. Crystal structure of SQD1, an enzyme involved in the biosynthesis of the plant sufolipid headgroup donor UDP-sulfoquinovose (1999), Proc. Natl. Acad. Sci. USA, 96, 13097-13102.
Organisms: Arabidopsis thaliana
Protein: SQD1 (O48917)
Reaction and mechanism: UDP-alpha-D-sulfoquinovopyranose + H2O = UDP-alpha-D-glucose + sulfite (contains characteristic conserved Y-XXX-K and glycine-rich sequence patterns); UDP-alpha-D-sulfoquinovopyranose + H2O = UDP-alpha-D-glucose + sulfite (short-chain dehydrogenase/reductase family)
Natural substrates and products: UDP-glucose + sulfite -> UDP-sulfoquinovose + H2O (sulfolipid biosynthesis)
Substrates and products: UDP-glucose + sulfite -> UDP-sulfoquinovose + H2O
Cofactors: NAD+
Localisation: chloroplast (thylakoid); membrane (photosynthetic); thylakoid
Variants: the function of different amino acids in reaction/binding process is analysed, Thr-145, Tyr-182 and Lys-186 are found to fulfill analogous mechanistic roles
Crystal structure: sitting drop vapor diffusion results in bipyramidal crystals, C-2-symmetric homodimer, the protein has a bidomain structure, catalytic site is located in the cleft formed between the two lobes
Cloning: expressed in Escherichia coli
Purification: Ni2+-nitrilotriacetic acid column

Essigmann, B.; Guler, S.; Narang, R.A.; Linke, D.; Benning, C. Phosphate availability affects the thylakoid lipid composition and the expression of SQD1, a gene required for sulfolipid biosynthesis in Arabidopsis thaliane (1998), Proc. Natl. Acad. Sci. USA, 95, 1950-1955.
Organisms: Arabidopsis thaliana
Protein: SQD1 (O48917) (ecotype Columbia, Col-2)
Reaction and mechanism: UDP-alpha-D-sulfoquinovopyranose + H2O = UDP-alpha-D-glucose + sulfite (a decrease in the internal phosphate concentration shows a corresponding increase in the relative amount of sulfolipid with UDP-sulfoquinovose as precursor)
Natural substrates and products: UDP-glucose + sulfite -> UDP-sulfoquinovose + H2O (sulfolipid biosynthesis)
Substrates and products: UDP-glucose + sulfite -> UDP-sulfoquinovose + H2O (product: increase in the relative amount of sulfolipid under phosphate limitation caused by increased gene expression)
Localisation: chloroplast (thylakoid); membrane (polar lipid matrix); thylakoid
Source tissue: leaf
Molecular weight: 53100 Da (calculated)
Cloning: expressed in Escherichia coli
Purification: Ni2+-nitrilotriacetic acid column

Essigmann, B.; Hespenheide, B.M.; Kuhn, L.A.; Benning, C. Prediction of the active-site structure and NAD+ binding in SQD1, a protein essential for sulfolipid biosynthesis in Arabidopsis (1999), Arch. Biochem. Biophys., 369, 30-41.
Organisms: Arabidopsis thaliana
Reaction and mechanism: UDP-alpha-D-sulfoquinovopyranose + H2O = UDP-alpha-D-glucose + sulfite (sequence similarity to sugar nucleotide modifying enzymes, Thr228 seems to be catalytically important); UDP-alpha-D-sulfoquinovopyranose + H2O = UDP-alpha-D-glucose + sulfite (short-chain dehydrogenase/reductase family)
Natural substrates and products: UDP-glucose + ? -> UDP-sulfoquinovose + H2O (first step of sulfolipid biosynthesis, unknown sulfur donor); UDP-glucose + sulfite -> UDP-sulfoquinovose + H2O
Cofactors: NAD+ (tightly bound, enzyme binds 1 NAD+ per monomer, side-chain chemistry and hydrogen-bonding patterns in the NAD+ site)
Localisation: chloroplast
Storage: 4°C, 50 mM MES buffer, pH 6.5, 10 mM UDP-glucose, stable for 10 days; 4°C, 50 mM MES buffer, pH 6.5, stable for 2-3 days
Cloning: expressed in Escherichia coli
Purification: Ni2+-nitrilotriacetic acid column

Shimojima, M.; Benning, C. Native uridine 5'-diphosphate-sulfoquinovose synthase, SQD1, from spinach purified as a 250-kDa complex (2003), Arch. Biochem. Biophys., 413, 123-130.
Organisms: Spinacia oleracea
Protein: SQD1 (Q84KI6)
Reaction and mechanism: UDP-alpha-D-sulfoquinovopyranose + H2O = UDP-alpha-D-glucose + sulfite (required NAD+ appears to oxidize the substrate to UDP-4-dehydroglucose, which dehydrates to UDP-4-dehydro-6-deoxygluc-5-enose, to which sulfite can add, the reaction is completed when the substrate is rehydrogenated at C-4)
Natural substrates and products: UDP-glucose + sulfite -> UDP-6-sulfoquinovose + H2O (key enzyme in formation of the sulfolipid head group precursor UDP-sulfoquinovose, sulfoquinovosyldiacylglycerol is a polar lipid present in photosynthetic membranes, enzyme is complexed in vivo with accessory proteins)
Substrates and products: UDP-glucose + sulfite -> UDP-6-sulfoquinovose + H2O
KM: Km values for UDP-glucose are indistinguishable for the native and the recombinant enzyme, but the Km value for sulfite is over 4fold lower for the native enzyme
Localisation: chloroplast; chloroplast (native SoSQD1 is primarily present in the stroma)
Source tissue: leaf
Subunits: x * 46700, calculated from sequence; dimer (homodimer)
Molecular weight: 46700 Da (x * 46700, calculated from sequence); 250000 Da (gel filtration); 250000 Da (native enzyme in a complex with accessory proteins, gel filtration)
Cloning: cDNA isolation and functional expression in Escherichia coli; expression in Escherichia coli
Purification: native enzyme from chloroplasts, recombinant enzyme from Escherichia coli
Names used: SoSQD1; SQD1; sulfite:UDP-glucose sulfotransferase; UDPsulfoquinovose synthase; uridine 5'-diphosphate-sulfoquinovose synthase

Sato, N.; Sugimoto, K.; Meguro, A.; Tsuzuki, M. Identification of a gene for UDP-sulfoquinovose synthase of a green alga, Chlamydomonas reinhardtii, and its phylogeny (2003), DNA Res., 10, 229-237.
Organisms: Chlamydomonas reinhardtii

Li, G.Q.; Li, S.S.; Zhang, M.L.; Wang, J.; Zhu, L.; Liang, F.L.; Liu, R.L.; Ma, T. Genetic rearrangement strategy for optimizing the dibenzothiophene biodesulfurization pathway in Rhodococcus erythropolis (2008), Appl. Environ. Microbiol., 74, 971-976.
Organisms: Rhodococcus erythropolis
Protein: strains DS-3, IGTS8, and KA 2-5-1, gene dszB
Natural substrates and products: 2-hydroxybiphenyl + sulfite -> 2'-hydroxybiphenyl-2-sulfinate + H2O (the microbial conversion of DBT into 2-HBP is accomplished by the 4S pathway, consisting of two monooxygenases, DszC and DszA, and one desulfinase, DszB, which are encoded by the dsz operon)
Substrates and products: 2-hydroxybiphenyl + sulfite -> 2'-hydroxybiphenyl-2-sulfinate + H2O
Cloning: gene dszB, organized in the dsz operon, DNA and amino acid sequence determination and analysis, genetic organization and expression analysis, recombinant expression in recombinant Rhodococcus erythropolis strain CGMCC 4.1491, that is dsz-deficient
Application: energy production (the enzyme is useful in biodesulfurization, in which microorganisms selectively remove sulfur atoms from organosulfur compounds, a viable technology to complement the traditional hydrodesulfurization of fuels); environmental protection (the enzyme is useful in biodesulfurization, in which microorganisms selectively remove sulfur atoms from organosulfur compounds, a viable technology to complement the traditional hydrodesulfurization of fuels)
Names used: Desulfinase; DszB

Calzada, J.; Zamarro, M.T.; Alcon, A.; Santos, V.E.; Diaz, E.; Garcia, J.L.; Garcia-Ochoa, F. Analysis of dibenzothiophene desulfurization in a recombinant Pseudomonas putida strain (2009), Appl. Environ. Microbiol., 75, 875-877.
Organisms: Pseudomonas putida, Pseudomonas putida CECT 5279
Protein: gene dszB [Pseudomonas putida, Pseudomonas putida CECT 5279]
Natural substrates and products: 2-hydroxybiphenyl + sulfite -> 2'-hydroxybiphenyl-2-sulfinate + H2O [Pseudomonas putida, Pseudomonas putida CECT 5279]
Specific activity: desulfurization activity in strain CECT5279 over time in vivo [Pseudomonas putida]
Temperature optimum: 30 °C (assay at) [Pseudomonas putida]
Cloning: gene dszB, DszB expression pattern in Pseudomonas putida strain CECT5279 [Pseudomonas putida]
Application: energy production (the enzyme is useful in biodesulfurization, in which microorganisms selectively remove sulfur atoms from organosulfur compounds, a viable technology to complement the traditional hydrodesulfurization of fuels) [Pseudomonas putida]; environmental protection (the enzyme is useful in biodesulfurization, in which microorganisms selectively remove sulfur atoms from organosulfur compounds, a viable technology to complement the traditional hydrodesulfurization of fuels) [Pseudomonas putida]
Names used: Desulfinase [Pseudomonas putida]; DszB [Pseudomonas putida]

Meyer, B.H.; Zolghadr, B.; Peyfoon, E.; Pabst, M.; Panico, M.; Morris, H.R.; Haslam, S.M.; Messner, P.; Schaeffer, C.; Dell, A.; Albers, S.V. Sulfoquinovose synthase - an important enzyme in the N-glycosylation pathway of Sulfolobus acidocaldarius (2011), Mol. Microbiol., 82, 1150-1163.
Organisms: Sulfolobus acidocaldarius, Sulfolobus acidocaldarius MW001
Protein: agl3 (Q4JBJ3) (gene agl3, or Saci0423, of the sulfoquinovose biosynthesis operon) [Sulfolobus acidocaldarius]; gene agl3, or Saci0423, of the sulfoquinovose biosynthesis operon [Sulfolobus acidocaldarius MW001]
Natural substrates and products: UDP-alpha-D-glucose + sulfite -> UDP-alpha-D-sulfoquinovopyranose + H2O [Sulfolobus acidocaldarius, Sulfolobus acidocaldarius MW001]; UDP-alpha-D-glucose + sulfite -> UDP-alpha-D-sulfoquinovopyranose + H2O (the enzyme plays an important role in building up the glycans, which are attached to the S-layer and the flagellin proteins) [Sulfolobus acidocaldarius]
Function: malfunction (in-frame deletion of agl3 results in a decreased molecular mass of the S-layer glycoprotein SlaA and the flagellin FlaB, indicating a change in the N-glycan composition with reduced trisaccharide structure composed of Man1GlcNAc2, missing the sulfoquinovose, a mannose and glucose. Cells lacking agl3 had a significantly lower growth rate at elevated salt concentrations compared with the background strain, overview) [Sulfolobus acidocaldarius]; metabolism (the enzyme is critical for biosynthesis of UDP-sulfoquinovose) [Sulfolobus acidocaldarius]
Variants: construction of a agl3DELTA deletion mutant strain, that shows a significant change in the size of the S-layer SlaA and the flagellin FlaB glycoproteins, with a changed SlaA glycan composition, phenotype, overview. Change in the phenotype under environmental stress conditions [Sulfolobus acidocaldarius]
Cloning: expression in Escherichia coli [Sulfolobus acidocaldarius]; gene agl3, DNA sequencing and analysis of gene agl3 as part of a gene cluster involved in the biosynthesis of sulfoquinovose and important for the assembly of the S-layer N-glycans, expression in Sulfolobus solfataricus agl3 deletion mutant under the control of a maltose inducible promoter using vector pSVA1450, the expression of agl3 leads to the restoration of the production of full-length glycan [Sulfolobus acidocaldarius]
Names used: Agl3 [Sulfolobus acidocaldarius]; Saci_0423 [Sulfolobus acidocaldarius]

Shimojima, M. Biosynthesis and functions of the plant sulfolipid (2011), Prog. Lipid Res., 50, 234-239.
Organisms: Arabidopsis thaliana, Chlamydomonas reinhardtii, Spinacia oleracea, Cereibacter sphaeroides
Protein: gene SQD1 [Arabidopsis thaliana, Chlamydomonas reinhardtii, Spinacia oleracea]; gene sqdB [Cereibacter sphaeroides]
Natural substrates and products: UDP-alpha-D-glucose + sulfite -> UDP-alpha-D-sulfoquinovopyranose + H2O [Chlamydomonas reinhardtii, Cereibacter sphaeroides, Spinacia oleracea, Arabidopsis thaliana]
KM: the affinity for sulfite of the native enzyme is at least 4fold higher compared to the recombinant spinach SQD1, whereas that for UDP-glucose is similar [Spinacia oleracea]
Function: metabolism (UDP-sulfoquinovose synthase, SQD1, is important in sulfoquinovosyldiacylglycerol, SQDG, biosynthesis together with the SQDG synthase, SQD2, mechanism for SQDG biosynthesis, overview. Sulfoquinovosyldiacylglycerol is the only sulfur-containing anionic glycerolipid, a relatively minor relatively minor, and is the least prevalent component of photosynthetic membrane lipids. The function of SQDG under phosphate-limited growth conditions is highly correlated with the regulation of other plant glycerolipid biosyntheses) [Chlamydomonas reinhardtii, Cereibacter sphaeroides, Spinacia oleracea, Arabidopsis thaliana]; ferredoxin-dependent glutamate synthase, FdGOGAT, co-purifies with the native SQD1 from chloroplast stroma and is tightly associated with the enzyme. FdGOGAT is a flavincontaining protein that can reversibly bind sulfite, suggesting that the protein efficiently delivers sulfite to the SQD1 active site [Spinacia oleracea]; the enzyme forms a complex with ferredoxin-dependent glutamate synthase, FdGOGAT, tentative modeling of SQDG1 bound to FdGOGAT from Synechococcus sp. PCC 6803, the predicted SQD1 sulfite channel is directed at the FMN cofactor in the FdGOGAT FMN-binding domain. FdGOGAT interaction with SQD1 channels sulfite directly to SQD1 and is an efficient way to overcome this problem [Arabidopsis thaliana]; physiological function (UDP-sulfoquinovose synthase, SqdB, is crucial for sulfolipid synthesis in the purple bacterium) [Cereibacter sphaeroides]
Localisation: chloroplast (SQD1 is a plastid UDP-glucose pyrophosphorylase) [Chlamydomonas reinhardtii]; chloroplast stroma (SQD1 is a soluble plastid UDP-glucose pyrophosphorylase) [Spinacia oleracea]; chloroplast stroma (SQDG1 is a soluble plastid UDP-glucose pyrophosphorylase) [Arabidopsis thaliana]
Molecular weight: 250000 Da [Spinacia oleracea]
Cloning: gene SQD1, recombinant expression in Escherichia coli [Arabidopsis thaliana]
Purification: native enzyme from the chloroplast stroma. Ferredoxin-dependent glutamate synthase, FdGOGAT, co-purifies and is tightly associated with SQD1 [Spinacia oleracea]
Names used: SQD1 [Cereibacter sphaeroides, Chlamydomonas reinhardtii, Spinacia oleracea, Arabidopsis thaliana]; SqdB [Cereibacter sphaeroides]; UDP-sulfoquinovose synthase [Cereibacter sphaeroides, Arabidopsis thaliana]

Brychkova, G.; Grishkevich, V.; Fluhr, R.; Sagi, M. An essential role for tomato sulfite oxidase and enzymes of the sulfite network in maintaining leaf sulfite homeostasis (2013), Plant Physiol., 161, 148-164.
Organisms: Solanum lycopersicum
Protein: SQD1 (C0LIR3) (gene SQD1)
Natural substrates and products: UDP-alpha-D-sulfoquinovopyranose + H2O -> UDP-alpha-D-glucose + sulfite (the enzyme catalyzes the reverse reaction)
Function: metabolism (key elements of the sulfite network enzymes that include adenosine-5'-phosphosulfate reductase and the sulfite scavengers sulfite oxidase (SO), sulfite reductase, UDP-sulfoquinovose synthase, and beta-mercaptopyruvate sulfurtransferases. During extended dark, sulfite oxidase is enhanced in Solanum lycopersicum wild-type leaves, while the other sulfite network components are downregulated. One pathway for sulfite utilization is its incorporation into sulfolipids, catalyzed by the chloroplast-localized UDP-sulfoquinovose synthase. In the first step, UDP-sulfoquinovase is catalyzed by SQD1, employing sulfite and UDP-Glc as substrates, while in the second step, sulfoquinovosyldiacylglycerol (SQDG) is catalyzed by SQDG synthase, employing UDP-sulfoquinovose and diacylglycerols as substrates); physiological function (the enzyme is a member of the sulfite network, one pathway for sulfite utilization is its incorporation into sulfolipids, catalyzed by the chloroplast-localized UDP-sulfoquinovose synthase. The degradation of sulfolipids is an essential step in chloroplast degradation)
Expression: down-regulated (the UDP-sulfoquinovose synthase in Solanum lycopersicum wild-type leaves is are downregulated during extended darkness, the expression of chloroplast-localized SQD1 transcript decreases during dark stress and recovers upon return to light in both wild-type and SO Ri plant. SQD1 transcript and protein levels are significantly up-regulated in response to sulfite injection into leaves of dark-stressed wild-type plants or into wild-type and SO Ri mutant leaves grown under a natural light regimes); up-regulated (SQD1 transcript and protein levels are significantly up-regulated in response to sulfite injection into leaves of dark-stressed wild-type plants or into wild-type and SO Ri mutant leaves grown under a natural light regimes)
Localisation: chloroplast
Source tissue: leaf
Cloning: gene SQD1, relative enzyme expression analysis
Names used: SQD1

Zolghadr, B.; Gasselhuber, B.; Windwarder, M.; Pabst, M.; Kracher, D.; Kerndl, M.; Zayni, S.; Hofinger-Horvath, A.; Ludwig, R.; Haltrich, D.; Oostenbrink, C.; Obinger, C.; Kosma, P.; Messner, P.; Schäffer, C. UDP-sulfoquinovose formation by Sulfolobus acidocaldarius (2015), Extremophiles, 19, 451-467.
Organisms: Sulfolobus acidocaldarius, Sulfolobus acidocaldarius DSM 639
Protein: agl3 (Q4JBJ3) [Sulfolobus acidocaldarius, Sulfolobus acidocaldarius DSM 639]
Natural substrates and products: UDP-alpha-D-glucose + sulfite -> UDP-alpha-D-sulfoquinovopyranose + H2O (the activated form of sulfoquinovose is required for its incorporation into glycoconjugates) [Sulfolobus acidocaldarius, Sulfolobus acidocaldarius DSM 639]
Substrates and products: UDP-alpha-D-glucose + sulfite -> UDP-alpha-D-sulfoquinovopyranose + H2O (final hydride transfer occurs to C-4 rather than C-6 of the enone form of UDP-4-dehydro-D-glucose, leaving this carbon accessible for the subsequent addition of sulfite) [Sulfolobus acidocaldarius, Sulfolobus acidocaldarius DSM 639]
Variants: E147A (strongly impaired conversion of UDP-D-glucose to UDP-D-glucose-5,6-ene) [Sulfolobus acidocaldarius]; H95A (inactive mutant enzyme) [Sulfolobus acidocaldarius]; K186A (impaired conversion of UDP-D-glucose to UDP-D-glucose-5,6-ene) [Sulfolobus acidocaldarius]; M145A (inactive mutant enzyme) [Sulfolobus acidocaldarius]; R101A (inactive mutant enzyme) [Sulfolobus acidocaldarius]; T144A (mutant enzyme with fully retained activity, conversion of UDP-D-glucose to UDP-D-glucose-5,6-ene) [Sulfolobus acidocaldarius]; Y148A (strongly impaired conversion of UDP-D-glucose to UDP-D-glucose-5,6-ene) [Sulfolobus acidocaldarius]; Y182A (impaired conversion of UDP-D-glucose to UDP-D-glucose-5,6-ene) [Sulfolobus acidocaldarius]
pH optimum: 6.5 [Sulfolobus acidocaldarius]
Temperature optimum: 70 °C [Sulfolobus acidocaldarius]
Names used: Agl3 [Sulfolobus acidocaldarius]

Sun, Y.; Jain, A.; Xue, Y.; Wang, X.; Zhao, G.; Liu, L.; Hu, Z.; Hu, S.; Shen, X.; Liu, X.; Ai, H.; Xu, G.; Sun, S. OsSQD1 at the crossroads of phosphate and sulfur metabolism affects plant morphology and lipid composition in response to phosphate deprivation (2020), Plant Cell Environ., 43, 1669-1690.
Organisms: Oryza sativa Japonica Group
Protein: cultivars Nipponbare and Hwayoung
Natural substrates and products: UDP-alpha-D-sulfoquinovopyranose + H2O -> UDP-alpha-D-glucose + sulfite
Localisation: chloroplast
Source tissue: anther; carpel; leaf; lemma; palea; plant pedicel; plant rachis; root; seedling; shoot; spikelet; stem
Subunits: x * 53000, SDS-PAGE
Cloning: expressed in Escherichia coli Transetta (DE3) cells
Names used: SQD1; sulfoquinovosyl diacylglycerol1; UDP-SQ synthase